MNXR185723: inositol phosphoceramide synthase

Reaction: L-1-phosphatidyl-inositols + Alpha-hydroxyphytoceramides = DIACYLGLYCEROL + IPC
Not balanced or not checked.
Compounds:
- L-1-phosphatidyl-inositols (MNXM1105988; seedM:cpd27343), C11H16O13P*2, charge -1, SMILES [*]C(=O)OC[C@H](COP(=O)([O-])O[C@@H]1[C@H](O)[C@H](O)[C@@H](O)[C@H](O)[C@H]1O)OC([*])=O
- Alpha-hydroxyphytoceramides (MNXM726459; seedM:cpd22362), C20H39NO5*2, charge 0, SMILES [*]CCCCCCCCCCCCCC[C@@H](O)[C@@H](O)[C@H](CO)NC(=O)[C@H]([*])O
- DIACYLGLYCEROL (MNXM1108365; seedM:cpd26855), C5H6O5*2, charge 0, SMILES [*]C(=O)OCC(CO)OC([*])=O
- IPC (MNXM738383; seedM:cpd27295), C47H91NO13P*2, charge -1, SMILES [*]CCCCCCCCCCCCCCCCCCCCC[C@H](O)C(=O)N[C@@H](COP(=O)([O-])O[C@@H]1[C@H](O)[C@H](O)[C@@H](O)[C@H](O)[C@H]1O)[C@H](O)[C@H](O)CCCCCCCCCCCCCC[*]

The same reaction in each source database:
- ModelSEED rxn44436 (inositol phosphoceramide synthase): Alpha-hydroxyphytoceramides + L-1-phosphatidyl-inositols = DIACYLGLYCEROL + IPC
